Reaction: H2O2 + Veratryl alcohol <-> 2 H2O + Veratraldehyde (SABIO-RK)

Agrocybe aegerita: unspecific peroxygenase (EC 1.11.2.1), APO1 (B9W4V6). Source: Novel haloperoxidase from the agaric basidiomycete Agrocybe aegerita oxidizes aryl alcohols and aldehydes (PMID 15294788).
  - Veratryl alcohol + H2O2 => Veratraldehyde + H2O; pH 7; kcat 85 s^-1, Km(Veratryl alcohol) 0.002367 M, concentration(H2O2) 0.002 M, kcat/Km(Veratryl alcohol) 3.58e+04 M^-1 s^-1
Bjerkandera adusta: lignin peroxidase (EC 1.11.1.14). Source: A study on reducing substrates of manganese-oxidizing peroxidases from Pleurotus eryngii and Bjerkandera adusta (PMID 9654123).
  - Veratryl alcohol + H2O2 => H2O + Veratraldehyde
Bjerkandera adusta: versatile peroxidase (EC 1.11.1.16). Source: A study on reducing substrates of manganese-oxidizing peroxidases from Pleurotus eryngii and Bjerkandera adusta (PMID 9654123).
  - H2O2 + Veratryl alcohol => H2O + Veratraldehyde; rate law Michaelis-Menten; pH 3; Vmax 0.0003167 mol s^-1 g^-1, Km(Veratryl alcohol) 0.004 M, concentration(H2O2) 0.0001 M
Bjerkandera sp.: versatile peroxidase (EC 1.11.1.16). Source: Different fungal manganese-oxidizing peroxidases: a comparison between Bjerkandera sp. and Phanerochaete chrysosporium (PMID 10682282).
  - Veratryl alcohol + H2O2 => H2O + Veratraldehyde; rate law Michaelis-Menten; pH 3; concentration(H2O2) 0.0001 M, Km(Veratryl alcohol) 0.0032 ± 0.000412 M, Vmax 0.0003333 ± 1.333e-05 katal g^-1
  - Veratryl alcohol + H2O2 => Veratraldehyde + H2O; rate law Michaelis-Menten; pH 3; Vmax 0.0003667 ± 1.167e-05 katal g^-1, concentration(H2O2) 0.0001 M, Km(Veratryl alcohol) 0.00533 ± 0.000763 M
Coprinus radians: unspecific peroxygenase (EC 1.11.2.1).
  - H2O2 + Veratryl alcohol => H2O + Veratraldehyde; rate law Michaelis-Menten; pH 7; kcat 34 s^-1, kcat/Km(Veratryl alcohol) 3.86e+05 M^-1 s^-1, Km(Veratryl alcohol) 8.8e-05 M
Phanerochaete chrysosporium: lignin peroxidase (EC 1.11.1.14).
  - H2O2 + Veratryl alcohol => Veratraldehyde + H2O; rate law Michaelis-Menten; pH 3.5; concentration(Veratryl alcohol) 0 to 0.002 M, concentration(unknown compound) 2e-07 M, Km(Veratryl alcohol) 7.2e-05 ± 1e-05 M, kcat 13 s^-1, concentration(H2O2) 0.0003 M
Phanerochaete chrysosporium: lignin peroxidase (EC 1.11.1.14). Source: Mechanistic features of lignin peroxidase-catalyzed oxidation of substituted phenols and 1,2-dimethoxyarenes (PMID 12857756).
  - Veratryl alcohol + H2O2 => H2O + Veratraldehyde; rate law Michaelis-Menten; pH 3.5; concentration(Veratryl alcohol) 0 to 0.001 M, Km(Veratryl alcohol) 0.00019 ± 2e-05 M, concentration(H2O2) 1e-06 M, concentration(unknown compound) 5e-07 M, kcat 19 ± 1 s^-1
Pleurotus eryngii: versatile peroxidase (EC 1.11.1.16), vpl2 (O94753). Source: NMR study of manganese(II) binding by a new versatile peroxidase from the white-rot fungus Pleurotus eryngii (PMID 12884090).
  - H2O2 + Veratryl alcohol => H2O + Veratraldehyde; rate law Michaelis-Menten; recombinant; pH 3, 22 °C; concentration(H2O2) 0.0001 M, Km(Veratryl alcohol) 0.0029 ± 0.000205 M, concentration(Veratryl alcohol) 0 to 0.002 M, kcat 24.7 ± 0.5 s^-1, kcat/Km(Veratryl alcohol) 8500 ± 500 M^-1 s^-1
  - Veratryl alcohol + H2O2 => Veratraldehyde + H2O
Pleurotus eryngii: versatile peroxidase (EC 1.11.1.16), vpl2 (O94753). Source: A study on reducing substrates of manganese-oxidizing peroxidases from Pleurotus eryngii and Bjerkandera adusta (PMID 9654123).
  - H2O2 + Veratryl alcohol => H2O + Veratraldehyde; rate law Michaelis-Menten; pH 3; Km(Veratryl alcohol) 0.003 M, Vmax 0.0003 mol s^-1 g^-1, concentration(H2O2) 0.0001 M
Pleurotus eryngii: versatile peroxidase (EC 1.11.1.16), vps1 (Q9UVP6). Source: Description of a versatile peroxidase involved in the natural degradation of lignin that has both manganese peroxidase and lignin peroxidase substrate interaction sites (PMID 10187820).
  - H2O2 + Veratryl alcohol => H2O + Veratraldehyde; rate law Michaelis-Menten; pH 3; concentration(H2O2) 0.0004 M, concentration(Veratryl alcohol) 0.002 M, kcat 4 s^-1, Km(Veratryl alcohol) 0.0035 M